MAF (Homo sapiens): relations recorded in Comparative Toxicogenomics Database
Pathway Commons computed the links between genes from records about chemicals. Many just mean that two genes share a chemical or a treatment in the cited papers.

MAF changes the state of CASP1 [PMID 18403674, 18604214, 23263486]; CCL2 [PMID 19158351, 23263486]; IL1B [PMID 18403674, 18604214, 21051542, 23263486, 36850003]; IL1RN [PMID 23263486, 36850003]; IL6 [PMID 23263486, 36850003]; PARP1 [PMID 23263486, 31152818]; PYCARD [PMID 23263486, 29960001]; TGFB1 [PMID 23263486, 27542954].
MAF controls production of 7,9-dihydro-1H-purine-2,6,8(3H)-trione [PMID 23263486].
MAF has its expression controlled by NOG [PMID 27188386]; PPARA [PMID 19710929]; TGFB1 [PMID 30165855].
MAF is affected by 17beta-estradiol [PMID 20660070, 30165855]; 17beta-hydroxy-17-methylestra-4,9,11-trien-3-one [PMID 16751804, 17010675, 21440447]; 17beta-hydroxy-5alpha-androstan-3-one [PMID 19389811, 20877012, 29581250]; 2,3,7,8-tetrachlorodibenzodioxine [PMID 21632981, 24058054, 28213091, 34747641]; 22-Hydroxycholesterol [PMID 19426978]; 3,4-dichloroaniline [PMID 24172598]; 5-aza-2'-deoxycytidine [PMID 17194187]; 5-fluorouracil [PMID 16557594]; Arsenic [PMID 27838757]; Delta(9)-tetrahydrocannabinol [PMID 29691375]; N(alpha)-methyl-L-tryptophan [PMID 31054353]; Resveratrol [PMID 18586690]; S-(1,2-dichlorovinyl)-L-cysteine [PMID 35811015]; S-Adenosyl-L-methionine [PMID 20146260]; aflatoxin B1 [PMID 21641981, 27153756]; all-trans-retinoic acid [PMID 17118196, 21934132]; amphotericin B [PMID 28534445]; benzo[a]pyrene [PMID 19770486, 22316170, 27901495]; bexarotene [PMID 17178900]; bilirubin IXalpha [PMID 20196124]; bisphenol A [PMID 31601247]; butanal [PMID 26079696]; cadmium atom [PMID 21694771]; cadmium dichloride [PMID 35122928]; chenodeoxycholic acid [PMID 32152650, 33819548].
MAF is affected by colforsin daropate hydrochloride [PMID 16751804]; cyclosporin A [PMID 19770486, 20106945, 32152650]; dapsone [PMID 21440447]; deoxycholic acid [PMID 32152650, 33819548]; diuron [PMID 24172598]; dorsomorphin [PMID 27188386]; doxorubicin [PMID 29803840, 30031762]; entinostat [PMID 26272509]; enzalutamide [PMID 29581250]; fonofos [PMID 22847954]; formaldehyde [PMID 18849615, 27664576]; fulvestrant [PMID 31601247]; gemcitabine [PMID 17039268]; genistein [PMID 15378649]; glycochenodeoxycholic acid [PMID 32152650, 33819548]; glycocholic acid [PMID 32152650, 33819548]; glycodeoxycholic acid [PMID 32152650, 33819548]; isoflavones [PMID 17374662]; lipopolysaccharide [PMID 35811015]; lithocholic acid [PMID 20146260]; menadione [PMID 20044591]; methylisothiazolinone [PMID 31629900]; nefazodone [PMID 32152650]; nickel sulfate [PMID 16780908]; obeticholic acid [PMID 27939613].
MAF is affected by p-chloromercuribenzoic acid [PMID 26272509]; paracetamol [PMID 29067470, 33819548]; parathion [PMID 22847954]; pirinixic acid [PMID 19710929]; progesterone [PMID 17404688, 20660070]; raloxifene hydrochloride [PMID 19429434]; reactive oxygen species [PMID 25800948]; tamoxifen [PMID 14699072]; tartrazine [PMID 33819548]; terbufos [PMID 22847954]; trichostatin A [PMID 24935251]; triclosan [PMID 30510588, 33819548]; ursodeoxycholic acid [PMID 20146260]; valproic acid [PMID 23179753, 24383497, 25192806, 25979313, 26272509, 27188386].